Enzyme: cis-2-enoyl-CoA reductase (NADPH)
EC 1.3.1.37
Class: Oxidoreductases > Acting on the CH-CH group of donors > With NAD+ or NADP+ as acceptor
Systematic name: acyl-CoA:NADP+ cis-2-oxidoreductase
Also called: NADPH-dependent cis-enoyl-CoA reductase; reductase, cis-2-enoyl coenzyme A; cis-2-enoyl-coenzyme A reductase; cis-2-enoyl-CoA reductase (NADPH)

Reaction:
* acyl-CoA + NADP+ = cis-2,3-dehydroacyl-CoA + NADPH + H+

Reactions in KEGG:
* Acyl-CoA + NADP+ <=> cis-2,3-Dehydroacyl-CoA + NADPH + H+ (R00387)

Substrates:
* acyl-CoA; NADP+

Products:
* cis-2,3-dehydroacyl-CoA; NADPH; H+

Comment:
* Not identical with EC 1.3.1.38 trans-2-enoyl-CoA reductase (NADPH) [cf. EC 1.3.1.8 acyl-CoA dehydrogenase (NADP+)].

History:
* EC 1.3.1.37 created 1986

References:
* Mizugaki M et al. Studies on the metabolism of unsaturated fatty acids. IX. Stereochemical studies of the reaction catalyzed by trans-2-enoyl-coenzyme A reductase of Escherichia coli. J Biochem (Tokyo) 92:1649-54 (1982) PMID:6759504
